Pathway figure: Pathogen responses linked to autophagy in Drosophila melanogaster
Paper: Autophagy and innate immunity: Insights from invertebrate model organisms. Cheng-Ju Kuo, et al. Autophagy. 2018;14(2):233-242. PMC5902216, Figure 2
Possible Drosophila melanogaster genes, matched automatically to the figure's text: Toll-7, park, PGRP-LE, Akt, tor, mTor

Caption: Pathogen responses linked to autophagy in Drosophila melanogaster. Autophagy is linked to defense against several intracellular pathogens in the fruit fly D. melanogaster. Intracellular peptidoglycan of the bacterium Listeria monocytogenes binds to the peptidoglycan recognition receptor PGRP-LE in hemocytes, which induces autophagy and clears the pathogen via Atg8 targeting. Infection by Mycobacterium marinum, Salmonella enterica, Escherichia coli and Wolbachia, a common insect pathogen, is also cleared by autophagy. In particular, clearance of M. marinum and S. enterica involves the ubiquitin ligase PARK2/park and Atg8 targeting. Clearance of viral infections has also been linked to autophagy. Specifically, binding of the vesicular stomatitis virus (VSV)-G glycoprotein to the pattern recognition receptor Toll-7 inhibits activation of Tor through the phosphoinositide 3-kinase-Akt pathway. Because Tor negatively regulates autophagy, its inhibition by VSV-G signaling results in induction of autophagy, which restricts viral replication and promotes organismal survival. See text for details and for autophagy genes linked to immunity in D. melanogaster.
